Pathway figure: Comparison of KEGG pathway enrichment in pruritus between P
Paper: Elucidating the Multi-Target Anti-Pruritic Mechanism of Polygonatum odoratum via Integrated Network Pharmacology, Molecular Simulations, and GEO Dataset Validation. Jiabei Chen, et al. Curr Issues Mol Biol. 2026 Apr;48(4). PMC13115042, F10
Automatic matches of the figure's words to Homo sapiens gene names (unchecked): MTOR, EIF4E, RHEB, TSC2, EIF4B, RAN, SCX, BRCA1, IRS1, BCR, CD19, RBL2, PTEN, BAD, MDM2, RAC1, SYK, CD37

Caption: Comparison of KEGG pathway enrichment in pruritus between P. odoratum for pruritus and GMFA-ED. (A) KEGG analysis of targets of prostate cancer P. odoratum interacting with pruritus and (B) KEGG analysis of GMFA-ED targets of pruritus after GMFA, with targets significantly enriched in the PI3K/Akt signaling pathway
